Polyethylene Glycols
Ovis aries, Comparative Toxicogenomics Database, MeSH D011092

Effects on cell and tissue processes:
- Polyethylene Glycols inhibits the reaction [alpha-xenorhabdolysin, Xenorhabdus nematophila results in increased positive regulation of cytolysis], in Erythrocytes (PMID 12441337)
